Organism: not recorded

Reactions catalysed:
D-Xylose + NADPH + Hydrogen Ion <=> D-Xylitol + NADP

Enzyme or complex: Aldehyde reductase (Si:dkey-180p18.9, si:dkey-180p18.9, UniProt Q1JPZ2)